Organism: Homo sapiens
Source: HGNC, mainclass

Members (12):
1. ASH1L, DOT1L, EHMT1, EHMT2, SETD1A, SETD1B, SETD2, SETD7, SETDB1, SETDB2, SUV39H1, SUV39H2

Category: Histone lysine methyltransferases